Organism: Bartonella henselae (strain ATCC 49882 / DSM 28221 / CCUG 30454 / Houston 1) (Rochalimaea henselae)

Sub-pathway: (R)-lactate from methylglyoxal
Step 2 of 2: Hydroxyacylglutathione hydrolase, gene gloB (BH16640), UniProt Q6G1L3, EC 3.1.2.6
  an S-(2-hydroxyacyl)glutathione + H2O = a 2-hydroxy carboxylate + glutathione + H(+) [RHEA:21864]
  Cofactors: Zn(2+)
  Evidence for the pathway: by sequence model

Pathway: methylglyoxal degradation (secondary metabolite metabolism) in Bartonella henselae (strain ATCC 49882 / DSM 28221 / CCUG 30454 / Houston 1) (Rochalimaea henselae).
